Main interactions of TRPC5 channel with signaling proteins in a cellular context
Thermosensing ability of TRPC5: current knowledge and unsettled questions. Alexandra Ptakova, et al. J Physiol Sci. 2024;74(NA). PMC11447943, F2

Schematic representation of main interactions of TRPC5 channel with signaling proteins in a cellular context. The indirect mode of TRPC5 activation is mediated downstream of the Gq/11-protein coupled receptor activated phospholipase C (PLC) signaling pathway that leads to the cleavage of plasma membrane phosphatidylinositol 4,5-bisphosphate (PIP2) into two second messengers: diacylglycerol (DAG) and inositol 1,4,5-triphosphate (IP3), all of which are implicated in the regulation of TRPC channel activation. IP3 binds to IP3 receptors (IP3R), resulting in Ca2+ release from the endoplasmic reticulum (ER). The rise in intracellular Ca2+ concentration is sufficient and necessary to activate TRPC5. DAG activates the channel under specific conditions. A prerequisite for DAG sensitivity of TRPC5 is a dissociation of the scaffolding NHERF protein (Na+/H+ exchanger regulatory factor) from the PDZ-binding motif ”VTTRL” located right at the end of the C-terminus. This dissociation can be achieved in several ways: a phospho-null mutation of the former threonine from the “VTTRL” motif (T970), a charge-neutralizing mutation of the first PDZ domain of NHERF, inhibition of the protein kinase C (PKC), or the depletion of (PIP2). The PKC phosphorylation of T970 leads to TRPC5 desensitization, and PIP2 plays a role in maintaining PLC-independently evoked channel activity. Binding of Gαi3 subunit to the ankyrin repeat domain (IYY57-59 in the loop connecting ankyrin repeats 1 and 2) increases the sensitivity of TRPC5 to PIP2. In analogy with TRPC4, calmodulin (CaM) can interact with the connecting (rib) helix of the channel and restrict the mobility of the TRP helix, thus locking the channel in the closed state at high Ca2+ cytosolic concentrations. TRPC5 can partially function as a store-operated channel by interacting with the endoplasmic reticulum (ER) calcium sensor STIM1, the Stromal Interaction Molecule 1. After ER Ca2+ store depletion, STIM1 undergoes a conformational change and interacts with Orai1: STIM1 looses the Ca2+ bound to the N-terminal EF-hand domain (EFh) and undergoes from the tight state to the active, elongated state which allows it to interact with Orai1 (via the STIM1-Orai activating region; SOAR) and anionic phospholipids (via the lysine-rich region; K). This process is accompanied by oligomerization of STIM1 proteins to aggregates. Two positively charged lysines at the C-terminal end of STIM1 (in the K region) interact with two negative residues conserved among TRPC1/3/4/5/6 (D652 and E653 in TRPC5). TRPC is capable of interacting with SOAR and this interaction involves Y241, L244 and L255 in the H5 helix (N-terminal helix-loop-helix region). Importantly, the clustering of STIM1 at ER-plasma membrane junctions can be also induced by an increase in temperature above 35 °C, without depleting Ca2+ stores, and this process is highly temperature dependent. All structures shown are taken from the PDB database or were predicted by AlphaFold Protein Structure Database

Automatic matches of the figure's words to Homo sapiens gene names (unchecked): ORAI1, TRPC5, GDA, NHERF1, NHERF2, STIM1
